MNXR177582: carboxybiotinyl-[protein] carboxy-lyase

Reaction: CO2 (MNXM13) [side 1] + N(6)-biotinyl-L-lysine residue (MNXM145588) [side 1] + Na(+) (MNXM27) [side 2] = carboxybiotinyl-L-lysine residue (MNXM145758) [side 1] + H(+) (MNXM1) [side 1] + Na(+) (MNXM27) [side 1]
Mass and charge balanced. Transport between compartments.
Compounds:
- CO2 (MNXM13; chebi:16526), CO2, charge 0, SMILES O=C=O
- N(6)-biotinyl-L-lysine residue (MNXM145588; chebi:83144), C16H26N4O3S*2, charge 0, SMILES [*]N[C@@H](CCCCNC(=O)CCCC[C@@H]1SC[C@@H]2NC(=O)N[C@@H]21)C([*])=O
- Na(+) (MNXM27; chebi:29101), Na, charge 1, SMILES [Na+]
- carboxybiotinyl-L-lysine residue (MNXM145758; chebi:83145), C17H25N4O5S*2, charge -1, SMILES [*]N[C@@H](CCCCNC(=O)CCCC[C@@H]1SC[C@H]2[C@@H]1NC(=O)N2C(=O)[O-])C([*])=O
- H(+) (MNXM1; mnx:PROTON), H, charge 1, SMILES [H+]
EC numbers: 4.3.99.2 (Transferred entry: 7.2.4.1); 7.2.4.1 (carboxybiotin decarboxylase)

The same reaction in each source database:
- ModelSEED rxn25832 (carboxybiotinyl-[protein] carboxy-lyase; MadB; RXN-9777.ce; carboxybiotin decarboxylase; carboxybiotin protein decarboxylase): H+ [inside] + Na+ [inside] + Carboxylated-Biotinylated-MadF-Proteins [inside] = CO2 [inside] + Na+ [outside] + Biotinylated-MadF-Proteins [inside]
